mepanipyrim
Danio rerio, Comparative Toxicogenomics Database, MeSH C104083

Mepanipyrim results in increased expression of mRNA:
- ahr2, ahrra, ahrrb, cacna1c, cox4i1, cox5aa, cox6b2, cox7a2a, cox7b, cox7c, cyp1a, cyp1b1, cyp1c1, myh7, ryr2a, ryr2b (PMID 36375947)
- vtg1, vtg2 (PMID 33352482)

Mepanipyrim results in decreased expression of mRNA:
- ahr1b, atp2a2a, atp2a2b, myh7l, myl7, slc8a1b, tpm1, tpma, uqcrc1 (PMID 36375947)

Interactions in context:
- 2-methyl-2H-pyrazole-3-carboxylic acid (2-methyl-4-o-tolylazophenyl)amide inhibits the reaction [mepanipyrim results in decreased expression of ATP2A2A mRNA] (PMID 36375947)
- 2-methyl-2H-pyrazole-3-carboxylic acid (2-methyl-4-o-tolylazophenyl)amide inhibits the reaction [mepanipyrim results in decreased expression of ATP2A2B mRNA] (PMID 36375947)
- 2-methyl-2H-pyrazole-3-carboxylic acid (2-methyl-4-o-tolylazophenyl)amide inhibits the reaction [mepanipyrim results in increased expression of CACNA1C mRNA] (PMID 36375947)
- 2-methyl-2H-pyrazole-3-carboxylic acid (2-methyl-4-o-tolylazophenyl)amide inhibits the reaction [mepanipyrim results in increased expression of COX4I1 mRNA] (PMID 36375947)
- 2-methyl-2H-pyrazole-3-carboxylic acid (2-methyl-4-o-tolylazophenyl)amide inhibits the reaction [mepanipyrim results in increased expression of COX6B2 mRNA] (PMID 36375947)
- 2-methyl-2H-pyrazole-3-carboxylic acid (2-methyl-4-o-tolylazophenyl)amide inhibits the reaction [mepanipyrim results in increased expression of COX7A2A mRNA] (PMID 36375947)
- 2-methyl-2H-pyrazole-3-carboxylic acid (2-methyl-4-o-tolylazophenyl)amide inhibits the reaction [mepanipyrim results in increased expression of COX7B mRNA] (PMID 36375947)
- 2-methyl-2H-pyrazole-3-carboxylic acid (2-methyl-4-o-tolylazophenyl)amide inhibits the reaction [mepanipyrim results in increased expression of COX7C mRNA] (PMID 36375947)
- 2-methyl-2H-pyrazole-3-carboxylic acid (2-methyl-4-o-tolylazophenyl)amide inhibits the reaction [mepanipyrim results in increased expression of MYH7 mRNA] (PMID 36375947)
- 2-methyl-2H-pyrazole-3-carboxylic acid (2-methyl-4-o-tolylazophenyl)amide inhibits the reaction [mepanipyrim results in decreased expression of MYH7L mRNA] (PMID 36375947)
- 2-methyl-2H-pyrazole-3-carboxylic acid (2-methyl-4-o-tolylazophenyl)amide inhibits the reaction [mepanipyrim results in decreased expression of MYL7 mRNA] (PMID 36375947)
- 2-methyl-2H-pyrazole-3-carboxylic acid (2-methyl-4-o-tolylazophenyl)amide inhibits the reaction [mepanipyrim results in increased expression of RYR2A mRNA] (PMID 36375947)
- 2-methyl-2H-pyrazole-3-carboxylic acid (2-methyl-4-o-tolylazophenyl)amide inhibits the reaction [mepanipyrim results in increased expression of RYR2B mRNA] (PMID 36375947)
- 2-methyl-2H-pyrazole-3-carboxylic acid (2-methyl-4-o-tolylazophenyl)amide inhibits the reaction [mepanipyrim results in decreased expression of SLC8A1B mRNA] (PMID 36375947)
- 2-methyl-2H-pyrazole-3-carboxylic acid (2-methyl-4-o-tolylazophenyl)amide inhibits the reaction [mepanipyrim results in decreased expression of TPM1 mRNA] (PMID 36375947)
- 2-methyl-2H-pyrazole-3-carboxylic acid (2-methyl-4-o-tolylazophenyl)amide inhibits the reaction [mepanipyrim results in decreased expression of UQCRC1 mRNA] (PMID 36375947)

Effects on cell and tissue processes:
- 2-methyl-2H-pyrazole-3-carboxylic acid (2-methyl-4-o-tolylazophenyl)amide inhibits the reaction [mepanipyrim affects cardiac muscle cell development], in Embryo, Nonmammalian, Myocytes, Cardiac (PMID 36375947)
- mepanipyrim affects cardiac muscle cell development, in Embryo, Nonmammalian, Myocytes, Cardiac (PMID 36375947)
- 2-methyl-2H-pyrazole-3-carboxylic acid (2-methyl-4-o-tolylazophenyl)amide inhibits the reaction [mepanipyrim results in decreased hatching], in Embryo, Nonmammalian (PMID 36375947)
- mepanipyrim results in decreased hatching, in Embryo, Nonmammalian (PMID 36375947)
- 2-methyl-2H-pyrazole-3-carboxylic acid (2-methyl-4-o-tolylazophenyl)amide inhibits the reaction [mepanipyrim affects regulation of heart rate], in Embryo, Nonmammalian (PMID 36375947)
- mepanipyrim affects regulation of heart rate, in Embryo, Nonmammalian (PMID 36375947)
